# Irf4 (interferon regulatory factor 4)

Organism: Mus musculus
Source: PhosphoSitePlus regulatory sites

Modified sites with a known effect (3):
- K349 sumoylation: LCSDRPNkLERDQTC | domain IRF-3 | function: protein stabilization | process: cell cycle regulation; cell motility, induced; cell growth, induced; cell differentiation, induced; transcription, altered | PMID 27425617
- S446 phosphorylation: YHRSLRHsSIQE___ | process: cell differentiation, induced; transcription, induced | other binding: DNA (induced) | note: production of IL-17 and IL-21 | PMID 20697158
- S447 phosphorylation: HRSLRHSsIQE____ | process: cell differentiation, induced; transcription, induced | other binding: DNA (induced) | note: production of IL-17 and IL-21 | PMID 20697158

Protein type: DNA-binding; Oncoprotein; Transcription factor
UniProt: Q64287
